# ADPRS
Organism: Homo sapiens

Complexes listed under this subunit:
- ADPRS x2 [PDB; PDB:6d36, PDB:6d3a, PDB:7l9i, PDB:7aks, PDB:7l9f, PDB:2fp0, PDB:7akr, PDB:7arw]